Thermodynamics of the reactions of arabinose isomerase (EC 5.3.1.3), NIST TECRDB

L-fucose(aq) = L-fuculose(aq)
  Green M.; Cohen S.S.; J. Biol. Chem.; 219 557 (1956). Method: chemical analysis. Buffer: phosphate (0.050 mol dm-3).
  - K' 0.12, T 310.15 K, pH 8, rating B
D-arabinose(aq) = D-ribulose(aq)
  Tewari Y.B.; Goldberg R.N.; Biophys. Chem.; 22 197 (1985). Method: HPLC. Buffer: phosphate (0.039 mol dm-3).
  - K' 0.169, T 328.15 K, pH 7.4, rating A
  - K' 0.199, T 331.95 K, pH 7.4, rating A
  - K' 0.246, T 343.75 K, pH 7.4, rating A
  - K' 0.146, T 320.25 K, pH 7.4, rating A
  - K' 0.226, T 338.15 K, pH 7.4, rating A
  - K' 0.17, T 325.25 K, pH 7.4, rating A
D-arabinose(aq) = D-ribulose(aq)
  Cohen S.S.; J. Biol. Chem.; 201 71 (1953). Method: spectrophotometry. Buffer: glycylglycine (0.1 mol dm-3).
  - K' 0.18, T 310.15 K, pH 7, rating C